Ortholog: glyceraldehyde-3-phosphate dehydrogenase (ferredoxin)
KEGG ortholog K11389
Symbol: gapor
EC: 1.2.7.6

[Reactions catalysed]
  D-Glyceraldehyde 3-phosphate + H2O + 2 Oxidized ferredoxin <=> 3-Phospho-D-glycerate + 2 H+ + 2 Reduced ferredoxin (R07159)

[Pathways]
  Glycolysis / Gluconeogenesis (map00010)
  Metabolic pathways (map01100)
  Microbial metabolism in diverse environments (map01120)
  Carbon metabolism (map01200)
  Biosynthesis of amino acids (map01230)

[Modules]
  Glycolysis (Embden-Meyerhof pathway), glucose => pyruvate (M00001)
  Glycolysis, core module involving three-carbon compounds (M00002)

[Functional classification]
  Enzymes > 1. Oxidoreductases > 1.2  Acting on the aldehyde or oxo group of donors > 1.2.7  With an iron-sulfur protein as acceptor > 1.2.7.6  glyceraldehyde-3-phosphate dehydrogenase (ferredoxin)

[Cross-references]
  COG: COG2414
  GO: 0043797

[References]
  Mukund S and Adams MW. Glyceraldehyde-3-phosphate ferredoxin oxidoreductase, a novel tungsten-containing enzyme with a potential glycolytic role in the hyperthermophilic archaeon Pyrococcus furiosus. J Biol Chem 270:8389-92 (1995) PMID:7721730
